T helper cells
Organism: Homo sapiens
Source: PanglaoDB, cell type

Members (61):
1. AHR, CCR1, CCR10, CCR3, CCR4, CCR5, CCR6, CCR7, CCR8, CD2, CD28, CD38, CD3D, CD3G, CD4, CD40LG, CD5, CSF2, CXCR3, CXCR4, DPP4, FOXP3, GATA3, HAVCR1, HAVCR2, HPGDS, ICOS, IFNG, IL10, IL13, IL17A, IL17F, IL17RB, IL18R1, IL1R2, IL1RL1, IL2, IL21, IL22, IL4, IL4R, IL5, IL6, IL9, IRF4, KLRB1, KLRD1, LTA, LTBR, NFATC2
2. NFKB1, NR3C1, PPARG, PTGDR2, RORA, RORC, STAT6, TBX21, TNF, TNFRSF4, TNFSF11